Reaction: beta-D-glucose 6-phosphate (MNXM1105856) = beta-D-fructose 6-phosphate (MNXM1107898)
Mass and charge balanced.
Compounds:
- beta-D-glucose 6-phosphate (MNXM1105856; chebi:58247), C6H11O9P, charge -2, SMILES O=P([O-])([O-])OC[C@H]1O[C@@H](O)[C@H](O)[C@@H](O)[C@@H]1O
- beta-D-fructose 6-phosphate (MNXM1107898; chebi:57634), C6H11O9P, charge -2, SMILES O=P([O-])([O-])OC[C@H]1O[C@](O)(CO)[C@@H](O)[C@@H]1O

The same reaction in each source database:
- BiGG: D-Fructose 6-phosphate = Beta D glucose 6 phosphate C6H11O9P
- BiGG: D-Fructose 6-phosphate = Beta-D-Glucose-6-Phosphate
- KEGG: beta-D-Glucose 6-phosphate <=> beta-D-Fructose 6-phosphate
- ModelSEED: beta-D-Glucose 6-phosphate = D-fructose-6-phosphate
- ModelSEED: beta-D-Glucose 6-phosphate = beta-D-Fructose 6-phosphate

Names: Glucose 6 phosphate isomerase; Glucose-6-phosphateisomerase,glycosome; Beta-D-Glucose 6-Phosphate Ketol-Isomerase; beta-D-glucose 6-phosphate ketol-isomerase; beta-D-Glucose 6-phosphate ketol-isomerase; D-glucose-6-phosphate aldose-ketose-isomerase; D-glucose-6-phosphate ketol-isomerase; Glucose-6-phosphate isomerase; R03321; glucose phosphate isomerase; glucose-6-phosphate isomerase; hexose phosphate isomerase; hexosephosphate isomerase; oxoisomerase; phosphoglucoisomerase; phosphoglucose isomerase; phosphohexoisomerase; phosphohexomutase; phosphohexose isomerase; phosphosaccharomutase; PGLUCISOM-RXN.d; PGI1_3; rxn505_p; PGLUCISOM-RXN.e
EC numbers: 5.3.1.9 (glucose-6-phosphate isomerase)
Source identifiers: BiGG G6PI3, BiGG G6PI4, BiGG HMR_7749, KEGG R03321, ModelSEED rxn02380, ModelSEED rxn20522, ModelSEED rxn30182, ModelSEED rxn33486, ModelSEED rxn38253
MetaNetX MNXR191976
